# USP34 (ubiquitin specific peptidase 34)

Organism: Homo sapiens
Source: CollecTRI2
Regulator class: candidate transcription cofactor
Content: signed links from curated resources and from text mining of abstracts (ExTRI2); counts in brackets are statements of an increase or a decrease

Activated targets (6):
- AKT1 (AKT serine/threonine kinase 1): ExTRI2 (3 up, 0 down); PMID 30686807
- IL6 (interleukin 6): ExTRI2; PMID 37865315
- MAPK14 (mitogen-activated protein kinase 14): ExTRI2; PMID 32110045
- NFIC (nuclear factor I C): ExTRI2; PMID 33686052
- PRR11 (proline rich 11): ExTRI2 (3 up, 0 down); PMID 32110045
- PRRT2 (proline rich transmembrane protein 2): ExTRI2 (3 up, 0 down); PMID 30686807

Repressed targets (2):
- AMFR (autocrine motility factor receptor): ExTRI2; PMID 30585151
- RNF168 (ring finger protein 168): ExTRI2; PMID 23863847

Targets with no sign in the literature, given a positive sign by the database's default rules (2):
- SOX2 (SRY-box transcription factor 2): ExTRI2; PMID 32783291
- AXIN1 (axin 1): ExTRI2; PMID 21383061
